Ortholog: RNA-free ribonuclease P
KEGG ortholog K09006
EC: 3.1.26.5

[Functional classification]
- KEGG Orthology (KO) > Brite Hierarchies > Protein families: genetic information processing > Transfer RNA biogenesis
- Enzymes > 3. Hydrolases > 3.1  Acting on ester bonds > 3.1.26  Endoribonucleases producing 5'-phosphomonoesters > 3.1.26.5  ribonuclease P
- Transfer RNA biogenesis > Prokaryotic type > 5'processing factors > Ribonucrease P

[Cross-references]
- COG: COG1458
- GO: 0004526

[References]
- Nickel AI et al. Minimal and RNA-free RNase P in Aquifex aeolicus. Proc Natl Acad Sci U S A 114:11121-11126 (2017) PMID:29073018
- Schwarz TS et al. Homologs of aquifex aeolicus protein-only RNase P are not the major RNase P activities in the archaea haloferax volcanii and methanosarcina mazei. IUBMB Life 71:1109-1116 (2019) PMID:31283101
